Plant cell wall structure and oligogalacturonides (OGs) signalling pathway
Cell wall bricks of defence: the case study of oligogalacturonides. Chiara Degli Esposti, et al. Front Plant Sci. 2025;16(NA). PMC11975879, F1

Plant cell wall structure and oligogalacturonides (OGs) signalling pathway. The illustration represents the plant cell wall and the release of DAMPs, such as OGs, upon CW rupture. The inset illustrates OG biosynthesis: homogalacturonan is cleaved by PG, whose action is modulated by PGIP to produce and accumulate OGs with a DP of 10–15. OGs are recognised by Pattern Recognition Receptors (PRRs) on the cell surface, triggering signalling cascades that involve Reactive Oxygen Species (ROS) production, activation of Mitogen-Activated Protein Kinase (MAPK) pathways, transcriptional reprogramming and hormone production and accumulation. Together, these responses collectively enhance plant resistance to pathogens
